Proteins are co-translationally inserted into the ER, where they associate with chaperones such as BiP and undergo core N-glycosylation
A NOVEL FUNCTION OF VCP (VALOSIN CONTAINING PROTEIN; P97) IN THE CONTROL OF N-GLYCOSYLATION OF PROTEINS IN THE ENDOPLASMIC RETICULUM. Agnieszka Lass, et al. Arch Biochem Biophys. ;462(1):62-73. PMC2040342, F1

Proteins are co-translationally inserted into the ER, where they associate with chaperones such as BiP and undergo core N-glycosylation. Once in the ER, those proteins enter successive rounds of folding/refolding associated with deglucosylation/glucosylation reactions, known collectively as the calnexin/calreticulin cycle. If properly folded, proteins traffic to the Golgi and beyond, to other compartments of the secretory pathway, the plasma membrane and/or for secretion. If, however, the proteins fail to fold after several attempts, they are demannosylated, recognized by specific lectins and retrotranslocated to the cytosol, where they are ubiquitinated and degraded by the 26S proteasomes, a process known as ER-associated degradation (ERAD). While the classic model of ERAD assumes the need for VCP associated with the Ufd1-Npl4 dimer as the core retrotranslocation motor, many proteins are efficiently degraded without the requirement for VCP. On the other side, VCP controls – either directly or indirectly – multiple aspects of ER structure and function (not shown) and therefore may affect degradation rates of proteins without directly interacting with them. Co-translational insertion of nascent proteins into the ER as well as their retrotranslocation to the cytosol may proceed through the same channel composed of Sec61 or through different channels.

Automatic matches of the figure's words to Homo sapiens gene names (unchecked): HSPA5, VCP
